Organism: Schizosaccharomyces pombe
Source: Gene Ontology annotations (PomBase)

Regulated targets (1):
- rhb1 (SPBC428.16c), Rheb GTPase Rhb1: target of GTPase activator activity, mutant phenotype, during or as part of negative regulation of TORC1 signaling, PMID 16262791

Protein: tsc2
Regulator gene: SPAC630.13c, Rheb GAP, tuberin Tsc2
